Text mining of the figure suggests these Homo sapiens genes: MAPK3, MAPK1, PRKAG1, PRKAG3, CCND2, PRKAA2, PRKAG2, PRKAB2, CGA, FSHB, PRKAA1, PRKAB1

Caption: Schematic representation of the involvement of AMPK in DHT's inhibitory effect in FSH-mediated mitogenesis. Results from the present study suggest that DHT exposure increases AMPK activation, which in turn reduces FSH-mediated inhibition of AMPK. AMPK activation also blocks the mitogenic stimulus of FSH on ERK activation leading reduced cyclin D2 mRNA expression. These effects as well as the reported increase in cell cycle inhibitor p27kip due to AMPK activation might be playing a significant role in DHT-mediated inhibition of granulosa cell proliferation.
Paper: AMPK Activation by Dihydrotestosterone Reduces FSH-Stimulated Cell Proliferation in Rat Granulosa Cells by Inhibiting ERK Signaling Pathway. Pradeep P. Kayampilly, et al. Endocrinology. 2012 Jun;153(6):2831-2838. PMC3359611, Fig. 7
Pathway figure: AMPK in DHT's inhibitory effect in FSH-mediated mitogenesis
